Regulated entity: KRT15
Type: protein
Organism: Homo sapiens
Identifier: P19012
Protein name: Keratin, type I cytoskeletal 15

Curated causal relations that act on it:
- PRL (Prolactin) increases the expression of KRT15 by transcriptional regulation (indirect).
  Evidence (PMID 20103718; Homo sapiens, keratinocyte; Regulation): PRL up-regulated expression of keratins K5 and K14 and the epithelial stem cell-associated keratins K15 and K19 in organ-cultured HFs and/or isolated HF keratinocytes.